MNXR164741: reaction in the MetaNetX namespace

Reaction: carbamoyl phosphate (MNXM138) + 9beta-mitosane core (MNXM819319) = carbamoylated 9beta-mitosane core (MNXM819320) + phosphate (MNXM9)
Mass and charge balanced.
Compounds:
- carbamoyl phosphate (MNXM138; chebi:58228), CH2NO5P, charge -2, SMILES [H]N([H])C(=O)OP(=O)([O-])[O-]
- 9beta-mitosane core (MNXM819319; metacycM:CPD-21966), C13H16N2O5, charge 0, SMILES [NH3+][C@H]1CN2C3=CC(C(=O)[O-])=CC(O)=C3[C@@H](CO)C2[C@@H]1O
- carbamoylated 9beta-mitosane core (MNXM819320; metacycM:CPD-21967), C14H17N3O6, charge 0, SMILES NC(=O)OC[C@@H]1C2=C(O)C=C(C(=O)[O-])C=C2N2C[C@H]([NH3+])[C@@H](O)C12
- phosphate (MNXM9; chebi:43474), HO4P, charge -2, SMILES [H]OP(=O)([O-])[O-]
EC numbers: 2.1.3

The same reaction in each source database:
- MetaCyc RXN-20322: 9beta-mitosane core + carbamoyl phosphate => carbamoylated 9beta-mitosane core + phosphate
